Enzyme: funoran endo-beta-hydrolase
EC 3.2.1.222
Class: Hydrolases > Glycosylases > Glycosidases, i.e. enzymes that hydrolyse O- and S-glycosyl compounds
Systematic name: funoran endo beta-(1,4)-glycanohydrolase
Also called: beta-funoranase

Reaction:
- Endohydrolysis of beta-(1->4)-linkages between beta-D-galactopyranose-6-sulfate and 3,6-anhydro-alpha-L-galactopyranose units in funoran

Comment:
- The enzyme is an endo hydrolase that hydrolyses the beta(1->4) bond in funoran, a polysaccharide produced by red algae of the genus Gloiopeltis. The enzyme from the marine bacterium Wenyingzhuangia aestuarii OF219 acts on agarose with a higher efficiency (cf. EC 3.2.1.81, beta-agarase), but binds funoran preferentially.

Orthologs:
- funoran endo-beta-hydrolase (K27195)

History:
- EC 3.2.1.222 created 2023

References:
- Zhang Y et al. The characteristic structure of funoran could be hydrolyzed by a GH86 family enzyme (Aga86A_Wa): Discovery of the funoran hydrolase. Carbohyd Polym 318:121117 (2023)
